YtrA regulon
Eubacterium eligens ATCC 27750, RegPrecise 3

Biological process: Multidrug resistance; Multidrug efflux; Antibiotic resistance
Regulator family: GntR/Others
Regulator locus tag: EUBELI_00141
Regulog: YtrA - Clostridia-3
Regulator type: Transcription factor
Size: 3 genes in 1 operons
Method: comparative genomics reconstruction; positions are relative to the first gene's start codon

Regulated operons:
- ytrA-ytrB-ytrD. Site: AACTGTACTAATTAACATAGTACAGTT at -77 (score 7). Genes: ytrA (EUBELI_00141): Transcriptional regulator, GntR family; ytrB (EUBELI_00142): ABC-type multidrug transport system, ATPase component; ytrD (EUBELI_00143): ABC-type transport system, permease component.
